Reaction: 3-hydroxybenzoate + AH2 + O2 = A + 2,3-dihydroxybenzoate + H2O
Not balanced or not checked.
Compounds:
- 3-hydroxybenzoate (MNXM1091763; chebi:16193), C7H5O3, charge -1, SMILES O=C([O-])C1=CC=CC(O)=C1
- AH2 (MNXM1102421; seedM:cpd11610)
- O2 (MNXM735438; chebi:15379), O2, charge 0, SMILES O=O
- A (MNXM35; chebi:13193), H4*, charge 0, SMILES [H][*]([H])([H])[H]
- 2,3-dihydroxybenzoate (MNXM455; chebi:36654), C7H5O4, charge -1, SMILES O=C([O-])C1=C(O)C(O)=CC=C1
- H2O (WATER; mnx:WATER), H2O, charge 0, SMILES [H]O[H]

The same reaction in each source database:
- ModelSEED: O2 + 3-Hydroxybenzoate + AH2 = H2O + 2,3-Dihydroxybenzoate + A

Names: 3-Hydroxybenzoate, hydrogen-donor:oxygen oxidoreduxtase (2-hydroxylating); (2-hydroxylating); 3-Hydroxybenzoate, hydrogen-donor:oxygen oxidoreduxtase; R01508; 3-hydroxybenzoate 2-monooxygenase
EC numbers: 1.14.99.23 (3-hydroxybenzoate 2-monooxygenase)
Source identifiers: ModelSEED rxn06014
MetaNetX MNXR189379
